Endrin
Rattus norvegicus, Comparative Toxicogenomics Database, MeSH D004732

Endrin results in increased activity of protein:
- Gsr (PMID 2276583)

Endrin results in increased expression of mRNA alternative form:
- Hsp90aa1 (PMID 8792849)

Interactions in context:
- Endrin inhibits the reaction [VIP protein results in increased abundance of Cyclic AMP] (PMID 2467674)

Effects on cell and tissue processes:
- Ascorbic Acid inhibits the reaction [Endrin results in increased membrane lipid catabolic process] (PMID 2353831)
- Butylated Hydroxyanisole inhibits the reaction [Endrin results in increased membrane lipid catabolic process] (PMID 2353831)
- Cysteine inhibits the reaction [Endrin results in increased membrane lipid catabolic process] (PMID 2353831)
- Endrin results in increased membrane lipid catabolic process (PMID 2353831)
- Vitamin E inhibits the reaction [Endrin results in increased membrane lipid catabolic process] (PMID 2353831)
